Type: protein
Organism: Homo sapiens

Curated causal relations that act on it:
1. TNF (Tumor necrosis factor) increases the expression of [this protein] by transcriptional regulation (indirect).
  Evidence (PMID 14586405; Homo sapiens, rheumatoid arthritis disease specific synovial fibroblast): We found that TNF induced the expression of Notch-1, Notch-4, and Jagged-2 in RSF. The expression of these proteins was detected in the RA synovial tissues.
2. MIB2 (E3 ubiquitin-protein ligase MIB2) up-regulates [this protein] by ubiquitination.
  Evidence (PMID 15920166; Homo sapiens): Skeletrophin bound the intracellular regions of the notch ligand jagged-2, but not to those of delta-1, -3, -4, or jagged-1. Skeletrophin, but not its ring-mutated form, ubiquitinized the intracellular region of jagged-2.

Regulated entity: JAG2
Identifier: Q9Y219
Protein name: Protein jagged-2